A mathematical model (Escherichia coli)

Compartments: extracellular (size 65) GO:0005576; cytosol (size 1) GO:0005829

Species
- Phosphoenol pyruvate [cytosol]: symbol cpep; initial 2.67; CHEBI:44897
- Extracellular Glucose [extracellular]: symbol cglcex; initial 55.5; CHEBI:17234
- Glucose-6-Phosphate [cytosol]: symbol cg6p; initial 3.48; CHEBI:14314
- Pyruvate [cytosol]: symbol cpyr; initial 2.67; CHEBI:32816
- Fructose-6-Phosphate [cytosol]: symbol cf6p; initial 0.6; CHEBI:78697
- Glucose-1-Phosphate [cytosol]: symbol cg1p; initial 0.653; CHEBI:16077
- 6-Phosphogluconate [cytosol]: symbol cpg; initial 0.808; CHEBI:48928
- Fructose-1,6-bisphosphate [cytosol]: symbol cfdp; initial 0.272; CHEBI:40595
- sedoheptulose-7-phosphate [cytosol]: symbol csed7p; initial 0.276; CHEBI:15721
- Glyceraldehyde-3-Phosphate [cytosol]: symbol cgap; initial 0.218; CHEBI:17138
- Erythrose-4-phosphate [cytosol]: symbol ce4p; initial 0.098; CHEBI:48153
- Xylulose-5-phosphate [cytosol]: symbol cxyl5p; initial 0.138; CHEBI:57737
- Ribose-5-phosphate [cytosol]: symbol crib5p; initial 0.398; CHEBI:58273
- Dihydroxyacetonephosphate [cytosol]: symbol cdhap; initial 0.167; CHEBI:57642
- 1,3-diphosphosphoglycerate [cytosol]: symbol cpgp; initial 0.008; PubChem 683
- 3-Phosphoglycerate [cytosol]: symbol cpg3; initial 2.13; CHEBI:17794
- 2-Phosphoglycerate [cytosol]: symbol cpg2; initial 0.399; CHEBI:24344
- Ribulose-5-phosphate [cytosol]: symbol cribu5p; initial 0.111; CHEBI:58121
- accoa [cytosol]: initial 1; CHEBI:15351
- malcoa [cytosol]: initial 1; CHEBI:15531
- fer [cytosol]: initial 0; CHEBI:17620
- fer_ext [extracellular]: initial 271.5; CHEBI:17620
- fercoa [cytosol]: initial 0; CHEBI:14261
- ferdicoa [cytosol]: initial 0; CHEBI:71236
- cur [cytosol]: initial 0; CHEBI:3962
- cur_ext [extracellular]: initial 0; CHEBI:3962

Reactions
1. Phosphotransferase system: Extracellular Glucose [extracellular] + Phosphoenol pyruvate [cytosol] => Glucose-6-Phosphate [cytosol] + Pyruvate [cytosol]
   modifiers: Extracellular Glucose [extracellular], Phosphoenol pyruvate [cytosol], Pyruvate [cytosol], Glucose-6-Phosphate [cytosol]
   rate = extracellular * rmaxPTS * cglcex * cpep / cpyr / ((KPTSa1 + KPTSa2 * cpep / cpyr + KPTSa3 * cglcex + cglcex * cpep / cpyr) * (1 + cg6p^nPTSg6p / KPTSg6p))
   with rmaxPTS = 7829.78 mM per second, KPTSa1 = 3082.3 milli Molar, KPTSa2 = 0.01 milli Molar, KPTSa3 = 245.3, nPTSg6p = 3.66, KPTSg6p = 2.15 milli Molar
2. Glucose-6-phosphate isomerase: Glucose-6-Phosphate [cytosol] <=> Fructose-6-Phosphate [cytosol]
   modifiers: 6-Phosphogluconate [cytosol] (lowers the rate), Glucose-6-Phosphate [cytosol], Fructose-6-Phosphate [cytosol]
   rate = cytosol * rmaxPGI * (cg6p - cf6p / KPGIeq) / (KPGIg6p * (1 + cf6p / (KPGIf6p * (1 + cpg / KPGIf6ppginh)) + cpg / KPGIg6ppginh) + cg6p)
   with rmaxPGI = 650.988 mM per second, KPGIeq = 0.1725, KPGIg6p = 2.9 milli Molar, KPGIf6p = 0.266 milli Molar, KPGIf6ppginh = 0.2 milli Molar, KPGIg6ppginh = 0.2 milli Molar
3. Phosphoglucomutase: Glucose-6-Phosphate [cytosol] <=> Glucose-1-Phosphate [cytosol]
   modifiers: Glucose-6-Phosphate [cytosol], Glucose-1-Phosphate [cytosol]
   rate = cytosol * rmaxPGM * (cg6p - cg1p / KPGMeq) / (KPGMg6p * (1 + cg1p / KPGMg1p) + cg6p)
   with rmaxPGM = 0.839824 mM per second, KPGMeq = 0.196, KPGMg6p = 1.038 milli Molar, KPGMg1p = 0.0136 milli Molar
4. Glucose-6-phosphate dehydrogenase: Glucose-6-Phosphate [cytosol] => 6-Phosphogluconate [cytosol]
   modifier: Glucose-6-Phosphate [cytosol]
   rate = cytosol * rmaxG6PDH * cg6p * cnadp / ((cg6p + KG6PDHg6p) * (1 + cnadph / KG6PDHnadphg6pinh) * (KG6PDHnadp * (1 + cnadph / KG6PDHnadphnadpinh) + cnadp))
   with rmaxG6PDH = 1.3802 mM per second, KG6PDHg6p = 14.4 milli Molar, KG6PDHnadphg6pinh = 6.43 milli Molar, KG6PDHnadp = 0.0246 milli Molar, KG6PDHnadphnadpinh = 0.01 milli Molar
5. Phosphofructokinase: Fructose-6-Phosphate [cytosol] => Fructose-1,6-bisphosphate [cytosol]
   modifiers: Phosphoenol pyruvate [cytosol] (lowers the rate), Fructose-6-Phosphate [cytosol]
   rate = cytosol * rmaxPFK * catp * cf6p / ((catp + KPFKatps * (1 + cadp / KPFKadpc)) * (cf6p + KPFKf6ps * (1 + cpep / KPFKpep + cadp / KPFKadpb + camp / KPFKampb) / (1 + cadp / KPFKadpa + camp / KPFKampa)) * (1 + LPFK / (1 + cf6p * (1 + cadp / KPFKadpa + camp / KPFKampa) / (KPFKf6ps * (1 + cpep / KPFKpep + cadp / KPFKadpb + camp / KPFKampb)))^nPFK))
   with rmaxPFK = 1840.58 mM per second, KPFKatps = 0.123 milli Molar, KPFKadpc = 4.14 milli Molar, KPFKf6ps = 0.325 milli Molar, KPFKpep = 3.26 milli Molar, KPFKadpb = 3.89 milli Molar, KPFKampb = 3.2 milli Molar, KPFKadpa = 128 milli Molar, KPFKampa = 19.1 milli Molar, LPFK = 5.62907e+06, nPFK = 11.1
6. Transaldolase: Glyceraldehyde-3-Phosphate [cytosol] + sedoheptulose-7-phosphate [cytosol] <=> Fructose-6-Phosphate [cytosol] + Erythrose-4-phosphate [cytosol]
   modifiers: Glyceraldehyde-3-Phosphate [cytosol], sedoheptulose-7-phosphate [cytosol], Erythrose-4-phosphate [cytosol], Fructose-6-Phosphate [cytosol]
   rate = cytosol * rmaxTA * (cgap * csed7p - ce4p * cf6p / KTAeq)
   with rmaxTA = 10.8716 per mM per second, KTAeq = 1.05
7. Transketolase a: Ribose-5-phosphate [cytosol] + Xylulose-5-phosphate [cytosol] <=> Glyceraldehyde-3-Phosphate [cytosol] + sedoheptulose-7-phosphate [cytosol]
   modifiers: Ribose-5-phosphate [cytosol], Xylulose-5-phosphate [cytosol], sedoheptulose-7-phosphate [cytosol], Glyceraldehyde-3-Phosphate [cytosol]
   rate = cytosol * rmaxTKa * (crib5p * cxyl5p - csed7p * cgap / KTKaeq)
   with rmaxTKa = 9.47338 per mM per second, KTKaeq = 1.2
8. Transketolase b: Erythrose-4-phosphate [cytosol] + Xylulose-5-phosphate [cytosol] <=> Glyceraldehyde-3-Phosphate [cytosol] + Fructose-6-Phosphate [cytosol]
   modifiers: Xylulose-5-phosphate [cytosol], Erythrose-4-phosphate [cytosol], Fructose-6-Phosphate [cytosol], Glyceraldehyde-3-Phosphate [cytosol]
   rate = cytosol * rmaxTKb * (cxyl5p * ce4p - cf6p * cgap / KTKbeq)
   with rmaxTKb = 86.5586 per mM per second, KTKbeq = 10
9. Mureine synthesis: 2 Fructose-6-Phosphate [cytosol] => (nothing)
   rate = cytosol * rmaxMurSynth
   with rmaxMurSynth = 0 mM per second
10. Aldolase: Fructose-1,6-bisphosphate [cytosol] <=> Dihydroxyacetonephosphate [cytosol] + Glyceraldehyde-3-Phosphate [cytosol]
   modifiers: Fructose-1,6-bisphosphate [cytosol], Glyceraldehyde-3-Phosphate [cytosol], Dihydroxyacetonephosphate [cytosol]
   rate = cytosol * rmaxALDO * (cfdp - cgap * cdhap / kALDOeq) / (kALDOfdp + cfdp + kALDOgap * cdhap / (kALDOeq * VALDOblf) + kALDOdhap * cgap / (kALDOeq * VALDOblf) + cfdp * cgap / kALDOgapinh + cgap * cdhap / (VALDOblf * kALDOeq))
   with rmaxALDO = 17.4146 mM per second, kALDOeq = 0.144 milli Molar, kALDOfdp = 1.75 milli Molar, kALDOgap = 0.088 milli Molar, VALDOblf = 2, kALDOdhap = 0.088 milli Molar, kALDOgapinh = 0.6 milli Molar
11. Glyceraldehyde-3-phosphate dehydrogenase: Glyceraldehyde-3-Phosphate [cytosol] <=> 1,3-diphosphosphoglycerate [cytosol]
   modifiers: Glyceraldehyde-3-Phosphate [cytosol], 1,3-diphosphosphoglycerate [cytosol]
   rate = cytosol * rmaxGAPDH * (cgap * cnad - cpgp * cnadh / KGAPDHeq) / ((KGAPDHgap * (1 + cpgp / KGAPDHpgp) + cgap) * (KGAPDHnad * (1 + cnadh / KGAPDHnadh) + cnad))
   with rmaxGAPDH = 921.594 mM per second, KGAPDHeq = 0.63, KGAPDHgap = 0.683 milli Molar, KGAPDHpgp = 1.04e-05 milli Molar, KGAPDHnad = 0.252 milli Molar, KGAPDHnadh = 1.09 milli Molar
12. Triosephosphate isomerase: Dihydroxyacetonephosphate [cytosol] <=> Glyceraldehyde-3-Phosphate [cytosol]
   modifiers: Dihydroxyacetonephosphate [cytosol], Glyceraldehyde-3-Phosphate [cytosol]
   rate = cytosol * rmaxTIS * (cdhap - cgap / kTISeq) / (kTISdhap * (1 + cgap / kTISgap) + cdhap)
   with rmaxTIS = 68.6747 mM per second, kTISeq = 1.39, kTISdhap = 2.8 milli Molar, kTISgap = 0.3 milli Molar
13. Tryptophan synthesis: (nothing) => Pyruvate [cytosol] + Glyceraldehyde-3-Phosphate [cytosol]
   rate = cytosol * rmaxTrpSynth
   with rmaxTrpSynth = 0.001037 mM per second
14. Glycerol-3-phosphate dehydrogenase: Dihydroxyacetonephosphate [cytosol] => (nothing)
   modifier: Dihydroxyacetonephosphate [cytosol]
   rate = cytosol * rmaxG3PDH * cdhap / (KG3PDHdhap + cdhap)
   with rmaxG3PDH = 0.0116204 mM per second, KG3PDHdhap = 1 milli Molar
15. Phosphoglycerate kinase: 1,3-diphosphosphoglycerate [cytosol] <=> 3-Phosphoglycerate [cytosol]
   modifiers: 1,3-diphosphosphoglycerate [cytosol], 3-Phosphoglycerate [cytosol]
   rate = cytosol * rmaxPGK * (cadp * cpgp - catp * cpg3 / KPGKeq) / ((KPGKadp * (1 + catp / KPGKatp) + cadp) * (KPGKpgp * (1 + cpg3 / KPGKpg3) + cpgp))
   with rmaxPGK = 3021.77 mM per second, KPGKeq = 1934.4, KPGKadp = 0.185 milli Molar, KPGKatp = 0.653 milli Molar, KPGKpgp = 0.0468 milli Molar, KPGKpg3 = 0.473 milli Molar
16. Serine synthesis: 3-Phosphoglycerate [cytosol] => (nothing)
   modifier: 3-Phosphoglycerate [cytosol]
   rate = cytosol * rmaxSerSynth * cpg3 / (KSerSynthpg3 + cpg3)
   with rmaxSerSynth = 0.0257121 mM per second, KSerSynthpg3 = 1 milli Molar
17. Phosphoglycerate mutase: 3-Phosphoglycerate [cytosol] <=> 2-Phosphoglycerate [cytosol]
   modifiers: 3-Phosphoglycerate [cytosol], 2-Phosphoglycerate [cytosol]
   rate = cytosol * rmaxPGluMu * (cpg3 - cpg2 / KPGluMueq) / (KPGluMupg3 * (1 + cpg2 / KPGluMupg2) + cpg3)
   with rmaxPGluMu = 89.0497 mM per second, KPGluMueq = 0.188, KPGluMupg3 = 0.2 milli Molar, KPGluMupg2 = 0.369 milli Molar
18. Enolase: 2-Phosphoglycerate [cytosol] <=> Phosphoenol pyruvate [cytosol]
   modifiers: 2-Phosphoglycerate [cytosol], Phosphoenol pyruvate [cytosol]
   rate = cytosol * rmaxENO * (cpg2 - cpep / KENOeq) / (KENOpg2 * (1 + cpep / KENOpep) + cpg2)
   with rmaxENO = 330.448 mM per second, KENOeq = 6.73 milli Molar, KENOpg2 = 0.1 milli Molar, KENOpep = 0.135 milli Molar
19. Pyruvate kinase: Phosphoenol pyruvate [cytosol] => Pyruvate [cytosol]
   modifiers: Fructose-1,6-bisphosphate [cytosol] (raises the rate), Phosphoenol pyruvate [cytosol]
   rate = cytosol * rmaxPK * cpep * (cpep / KPKpep + 1)^(nPK - 1) * cadp / (KPKpep * (LPK * ((1 + catp / KPKatp) / (cfdp / KPKfdp + camp / KPKamp + 1))^nPK + (cpep / KPKpep + 1)^nPK) * (cadp + KPKadp))
   with rmaxPK = 0.0611315 mM per second, KPKpep = 0.31 milli Molar, nPK = 4, LPK = 1000, KPKatp = 22.5 milli Molar, KPKfdp = 0.19 milli Molar, KPKamp = 0.2 milli Molar, KPKadp = 0.26 milli Molar
20. PEP carboxylase: Phosphoenol pyruvate [cytosol] => (nothing)
   modifiers: Fructose-1,6-bisphosphate [cytosol] (raises the rate), Phosphoenol pyruvate [cytosol]
   rate = cytosol * rmaxpepCxylase * cpep * (1 + (cfdp / KpepCxylasefdp)^npepCxylasefdp) / (KpepCxylasepep + cpep)
   with rmaxpepCxylase = 0.107021 mM per second, KpepCxylasefdp = 0.7 milli Molar, npepCxylasefdp = 4.21, KpepCxylasepep = 4.07 milli Molar
21. Synthesis 1: Phosphoenol pyruvate [cytosol] => (nothing)
   modifier: Phosphoenol pyruvate [cytosol]
   rate = cytosol * rmaxSynth1 * cpep / (KSynth1pep + cpep)
   with rmaxSynth1 = 0.019539 mM per second, KSynth1pep = 1 milli Molar
22. Synthesis 2: Pyruvate [cytosol] => (nothing)
   modifier: Pyruvate [cytosol]
   rate = cytosol * rmaxSynth2 * cpyr / (KSynth2pyr + cpyr)
   with rmaxSynth2 = 0.0736186 mM per second, KSynth2pyr = 1 milli Molar
23. DAHP synthesis: Erythrose-4-phosphate [cytosol] + Phosphoenol pyruvate [cytosol] => (nothing)
   modifiers: Erythrose-4-phosphate [cytosol], Phosphoenol pyruvate [cytosol]
   rate = cytosol * rmaxDAHPS * ce4p^nDAHPSe4p * cpep^nDAHPSpep / ((KDAHPSe4p + ce4p^nDAHPSe4p) * (KDAHPSpep + cpep^nDAHPSpep))
   with rmaxDAHPS = 0.107953 mM per second, nDAHPSe4p = 2.6, nDAHPSpep = 2.2, KDAHPSe4p = 0.035 milli Molar, KDAHPSpep = 0.0053 milli Molar
24. Pyruvate dehydrogenase: Pyruvate [cytosol] => accoa [cytosol]
   modifiers: Pyruvate [cytosol], accoa [cytosol]
   rate = cytosol * rmaxPDH * cpyr^nPDH / (KPDHpyr * (1 + accoa / Ki_PDH_accoa) + cpyr^nPDH)
   with rmaxPDH = 270.277 mM per second, nPDH = 3.68, KPDHpyr = 1159 milli Molar, Ki_PDH_accoa = 0.0222222 milli Molar
25. Methionine synthesis: (nothing) => Pyruvate [cytosol]
   rate = cytosol * rmaxMetSynth
   with rmaxMetSynth = 0.0022627 mM per second
26. 6-Phosphogluconate dehydrogenase: 6-Phosphogluconate [cytosol] => Ribulose-5-phosphate [cytosol]
   modifier: 6-Phosphogluconate [cytosol]
   rate = cytosol * rmaxPGDH * cpg * cnadp / ((cpg + KPGDHpg) * (cnadp + KPGDHnadp * (1 + cnadph / KPGDHnadphinh) * (1 + catp / KPGDHatpinh)))
   with rmaxPGDH = 16.2324 mM per second, KPGDHpg = 37.5 milli Molar, KPGDHnadp = 0.0506 milli Molar, KPGDHnadphinh = 0.0138 milli Molar, KPGDHatpinh = 208 milli Molar
27. Ribose-phosphate isomerase: Ribulose-5-phosphate [cytosol] <=> Ribose-5-phosphate [cytosol]
   modifiers: Ribulose-5-phosphate [cytosol], Ribose-5-phosphate [cytosol]
   rate = cytosol * rmaxR5PI * (cribu5p - crib5p / KR5PIeq)
   with rmaxR5PI = 4.83841 second inverse, KR5PIeq = 4
28. Ribulose-phosphate epimerase: Ribulose-5-phosphate [cytosol] <=> Xylulose-5-phosphate [cytosol]
   modifiers: Ribulose-5-phosphate [cytosol], Xylulose-5-phosphate [cytosol]
   rate = cytosol * rmaxRu5P * (cribu5p - cxyl5p / KRu5Peq)
   with rmaxRu5P = 6.73903 second inverse, KRu5Peq = 1.4
29. Ribose phosphate pyrophosphokinase: Ribose-5-phosphate [cytosol] => (nothing)
   modifier: Ribose-5-phosphate [cytosol]
   rate = cytosol * rmaxRPPK * crib5p / (KRPPKrib5p + crib5p)
   with rmaxRPPK = 0.0129005 mM per second, KRPPKrib5p = 0.1 milli Molar
30. Glucose-1-phosphate adenyltransferase: Glucose-1-Phosphate [cytosol] => (nothing)
   modifiers: Fructose-1,6-bisphosphate [cytosol] (raises the rate), Glucose-1-Phosphate [cytosol]
   rate = cytosol * rmaxG1PAT * cg1p * catp * (1 + (cfdp / KG1PATfdp)^nG1PATfdp) / ((KG1PATatp + catp) * (KG1PATg1p + cg1p))
   with rmaxG1PAT = 0.00752546 mM per second, KG1PATfdp = 0.119 milli Molar, nG1PATfdp = 1.2 milli Molar, KG1PATatp = 4.42 milli Molar, KG1PATg1p = 3.2 milli Molar
31. G6P degradation: Glucose-6-Phosphate [cytosol] => (nothing)
   modifier: Glucose-6-Phosphate [cytosol]
   rate = cytosol * Dil * cg6p
32. F6P degradation: Fructose-6-Phosphate [cytosol] => (nothing)
   modifier: Fructose-6-Phosphate [cytosol]
   rate = cytosol * Dil * cf6p
33. FDP degradation: Fructose-1,6-bisphosphate [cytosol] => (nothing)
   modifier: Fructose-1,6-bisphosphate [cytosol]
   rate = cytosol * Dil * cfdp
34. GAP degradation: Glyceraldehyde-3-Phosphate [cytosol] => (nothing)
   modifier: Glyceraldehyde-3-Phosphate [cytosol]
   rate = cytosol * Dil * cgap
35. DHAP degradation: Dihydroxyacetonephosphate [cytosol] => (nothing)
   modifier: Dihydroxyacetonephosphate [cytosol]
   rate = cytosol * Dil * cdhap
36. PGP degradation: 1,3-diphosphosphoglycerate [cytosol] => (nothing)
   modifier: 1,3-diphosphosphoglycerate [cytosol]
   rate = cytosol * Dil * cpgp
37. PG3 degradation: 3-Phosphoglycerate [cytosol] => (nothing)
   modifier: 3-Phosphoglycerate [cytosol]
   rate = cytosol * Dil * cpg3
38. PG2 degradation: 2-Phosphoglycerate [cytosol] => (nothing)
   modifier: 2-Phosphoglycerate [cytosol]
   rate = cytosol * Dil * cpg2
39. PEP degradation: Phosphoenol pyruvate [cytosol] => (nothing)
   modifier: Phosphoenol pyruvate [cytosol]
   rate = cytosol * Dil * cpep
40. Ribu5P dilution: Ribulose-5-phosphate [cytosol] => (nothing)
   modifier: Ribulose-5-phosphate [cytosol]
   rate = cytosol * Dil * cribu5p
41. Rib5P dilution: Ribose-5-phosphate [cytosol] => (nothing)
   modifier: Ribose-5-phosphate [cytosol]
   rate = cytosol * Dil * crib5p
42. XYL5P dilution: Xylulose-5-phosphate [cytosol] => (nothing)
   modifier: Xylulose-5-phosphate [cytosol]
   rate = cytosol * Dil * cxyl5p
43. SED7P dilution: sedoheptulose-7-phosphate [cytosol] => (nothing)
   modifier: sedoheptulose-7-phosphate [cytosol]
   rate = cytosol * Dil * csed7p
44. Pyruvate dilution: Pyruvate [cytosol] => (nothing)
   modifier: Pyruvate [cytosol]
   rate = cytosol * Dil * cpyr
45. PG dilution: 6-Phosphogluconate [cytosol] => (nothing)
   modifier: 6-Phosphogluconate [cytosol]
   rate = cytosol * Dil * cpg
46. E4P dilution: Erythrose-4-phosphate [cytosol] => (nothing)
   modifier: Erythrose-4-phosphate [cytosol]
   rate = cytosol * Dil * ce4p
47. GLP dilution: Glucose-1-Phosphate [cytosol] => (nothing)
   modifier: Glucose-1-Phosphate [cytosol]
   rate = cytosol * Dil * cg1p
48. Extracellular glucose kinetics: (nothing) => Extracellular Glucose [extracellular]
   modifier: Extracellular Glucose [extracellular]
   rate = extracellular * Dil * (cfeed_glc - cglcex)
   with cfeed_glc = 110.96 milli Molar
49. ACCOAC: accoa [cytosol] => malcoa [cytosol]
   modifiers: accoa [cytosol], malcoa [cytosol]
   rate = cytosol * rmaxACCOAC * accoa / (K_ACCOAC_accoa * (1 + malcoa / Ki_ACCOAC_malcoa) + accoa)
   with rmaxACCOAC = 0.04634 mM per second, K_ACCOAC_accoa = 0.0003 milli Molar, Ki_ACCOAC_malcoa = 0.1 milli Molar
50. Synthesis 3: accoa [cytosol] => (nothing)
   modifier: accoa [cytosol]
   rate = cytosol * rmaxSynth3 * accoa / (KSynth3accoa + accoa)
   with rmaxSynth3 = 0.284 mM per second, KSynth3accoa = 1 milli Molar
51. Synthesis 4: malcoa [cytosol] => (nothing)
   modifier: malcoa [cytosol]
   rate = cytosol * rmaxSynth4 * malcoa / (KSynth4malcoa + malcoa)
   with rmaxSynth4 = 0.092372 mM per second, KSynth4malcoa = 1 milli Molar
52. R4CL: fer [cytosol] => fercoa [cytosol]
   modifier: fer [cytosol]
   rate = E_4CL * kcat_4CL * fer / (Km_4CL + fer)
   with E_4CL = 100, kcat_4CL = 9.572, Km_4CL = 0.026
53. DCS: fercoa [cytosol] + malcoa [cytosol] => ferdicoa [cytosol]
   modifiers: fercoa [cytosol], malcoa [cytosol]
   rate = E_DCS * kcat_DCS * fercoa^n_DCS_fercoa / (Km_DCS_fercoa^n_DCS_fercoa + fercoa^n_DCS_fercoa) * malcoa / (Km_DCS_malcoa + malcoa)
   with E_DCS = 100, kcat_DCS = 0.01343, Km_DCS_fercoa = 0.046, Km_DCS_malcoa = 0.0084, n_DCS_fercoa = 1.8
54. CURS: fercoa [cytosol] + ferdicoa [cytosol] => cur [cytosol]
   modifiers: fercoa [cytosol], ferdicoa [cytosol]
   rate = E_CURS * kcat_CURS * fercoa / (Km_CURS_fercoa + fercoa) * ferdicoa / (Km_CURS_ferdicoa + ferdicoa)
   with E_CURS = 100, kcat_CURS = 0.02163, Km_CURS_fercoa = 0.018, Km_CURS_ferdicoa = 0.018
55. FER_t: fer_ext [extracellular] <=> fer [cytosol]
   modifiers: fer_ext [extracellular], fer [cytosol]
   rate = extracellular * k_FER_t * (fer_ext - fer / Keq_FER_t)
   with k_FER_t = 1000 second inverse, Keq_FER_t = 1
56. CUR_t: cur [cytosol] <=> cur_ext [extracellular]
   modifiers: cur [cytosol], cur_ext [extracellular]
   rate = cytosol * k_CUR_t * (cur - cur_ext / Keq_CUR_t)
   with k_CUR_t = 1000 second inverse, Keq_CUR_t = 1
57. EX_FER: (nothing) => fer_ext [extracellular]
   modifier: fer_ext [extracellular]
   rate = extracellular * Dil * (cfeed_fer - fer_ext)
   with cfeed_fer = 500 milli Molar
58. EX_CUR: cur_ext [extracellular] => (nothing)
   modifier: cur_ext [extracellular]
   rate = extracellular * Dil * cur_ext
59. ACCOA dilution: accoa [cytosol] => (nothing)
   modifier: accoa [cytosol]
   rate = cytosol * Dil * accoa
60. MALCOA dilution: malcoa [cytosol] => (nothing)
   modifier: malcoa [cytosol]
   rate = cytosol * Dil * malcoa
61. FER dilution: fer [cytosol] => (nothing)
   modifier: fer [cytosol]
   rate = cytosol * Dil * fer
62. FERCOA dilution: fercoa [cytosol] => (nothing)
   modifier: fercoa [cytosol]
   rate = cytosol * Dil * fercoa
63. FERDICOA dilution: ferdicoa [cytosol] => (nothing)
   modifier: ferdicoa [cytosol]
   rate = cytosol * Dil * ferdicoa
64. CUR dilution: cur [cytosol] => (nothing)
   modifier: cur [cytosol]
   rate = cytosol * Dil * cur

Parameters
catp = 4.27 milli Molar; cadp = 0.595 milli Molar; camp = 0.955 milli Molar; cnadp = 0.195 milli Molar; cnadph = 0.062 milli Molar; cnad = 1.47 milli Molar; cnadh = 0.1 milli Molar; Dil = 0 second inverse

This is Machado2014 - Curcumin production pathway in Escherichia coli (BioModels BIOMD0000000565).

Organism: Escherichia coli
Publication: PMID 25218090
Annotated as: GO:0036039

Machado2014 - Curcumin production pathway in Escherichia coli
This model is described in the article:
A kinetic model for curcumin production in Escherichia coli.
Machado D, Rodrigues LR, Rocha I.
BioSystems 2014 Nov; 125: 16-21
Abstract:
Curcumin is a natural compound obtained from turmeric, and is well known for its pharmacological effects. In this work, we design a heterologous pathway for industrial production of curcumin in Escherichia coli. A kinetic model of the pathway is then developed and connected to a kinetic model of the central carbon metabolism of E. coli. This model is used for optimization of the mutant strain through a rational design approach, and two manipulation targets are identified for overexpression. Dynamic simulations are then performed to compare the curcumin production profiles of the different mutant strains. Our results show that it is possible to obtain a significant improvement in the curcumin production rates with the proposed mutants. The kinetic model here developed can be an important framework to optimize curcumin production at an industrial scale and add value to its biomedical potential.